ginsenoside Re
Homo sapiens, Comparative Toxicogenomics Database, MeSH C049864

Ginsenoside Re results in decreased expression of mRNA:
- FAS, G6PC1, PCK1, SCD, SREBF1 (PMID 21971952)

Ginsenoside Re results in increased expression of mRNA:
- FOS, TFF1 (PMID 16204943)
- NR0B2 (PMID 21971952)

Ginsenoside Re results in increased phosphorylation of protein:
- PRKAA1, STK11 (PMID 21971952)
- NOS3 (PMID 17490654)

Ginsenoside Re results in decreased expression of protein:
- IFNG, IRGM (PMID 20230918)

Ginsenoside Re results in increased expression of:
- KCNE1 (PMID 24615935)

Ginsenoside Re results in increased activity of protein:
- NR3C1 (PMID 17490654)

Ginsenoside Re results in increased expression of protein:
- PGR (PMID 16204943)

Interactions in context:
- ABCB11 protein results in increased transport of ginsenoside Re (PMID 25297453)
- ABCC1 protein results in increased transport of ginsenoside Re (PMID 25297453)
- ABCC2 protein results in increased transport of ginsenoside Re (PMID 25297453)
- ABCG2 protein results in increased transport of ginsenoside Re (PMID 25297453)
- ginsenoside Re binds to and affects the activity of AR protein (PMID 16985185)
- Deoxyglucose inhibits the reaction [ginsenoside Re inhibits the reaction [Glucose results in increased expression of ATF6 mRNA]] (PMID 39798073)
- Deoxyglucose inhibits the reaction [ginsenoside Re inhibits the reaction [Glucose results in increased expression of ATF6 protein]] (PMID 39798073)
- ginsenoside Re inhibits the reaction [Glucose results in increased expression of ATF6 mRNA] (PMID 39798073)
- ginsenoside Re inhibits the reaction [Glucose results in increased expression of ATF6 protein] (PMID 39798073)
- DDIT3 protein inhibits the reaction [ginsenoside Re inhibits the reaction [Glucose results in increased expression of BAX protein]] (PMID 39798073)
- Deoxyglucose inhibits the reaction [ginsenoside Re inhibits the reaction [Glucose results in increased expression of BAX protein]] (PMID 39798073)
- ginsenoside Re inhibits the reaction [Glucose results in increased expression of BAX protein] (PMID 39798073)
- DDIT3 protein inhibits the reaction [ginsenoside Re inhibits the reaction [Glucose results in decreased expression of BCL2 protein]] (PMID 39798073)
- Deoxyglucose inhibits the reaction [ginsenoside Re inhibits the reaction [Glucose results in decreased expression of BCL2 protein]] (PMID 39798073)
- ginsenoside Re inhibits the reaction [Glucose results in decreased expression of BCL2 protein] (PMID 39798073)
- DDIT3 protein inhibits the reaction [ginsenoside Re inhibits the reaction [Glucose results in increased cleavage of CASP3 protein]] (PMID 39798073)
- Deoxyglucose inhibits the reaction [ginsenoside Re inhibits the reaction [Glucose results in increased cleavage of CASP3 protein]] (PMID 39798073)
- ginsenoside Re inhibits the reaction [Glucose results in increased cleavage of CASP3 protein] (PMID 39798073)
- ginsenoside Re inhibits the reaction [Methamphetamine results in increased cleavage of CASP3 protein] (PMID 25523949)
- Deoxyglucose inhibits the reaction [ginsenoside Re inhibits the reaction [Glucose results in increased expression of DDIT3 mRNA]] (PMID 39798073)
- ginsenoside Re inhibits the reaction [Glucose results in increased expression of DDIT3 mRNA] (PMID 39798073)
- ginsenoside Re inhibits the reaction [Glucose results in increased expression of DDIT3 protein] (PMID 39798073)
- Deoxyglucose inhibits the reaction [ginsenoside Re inhibits the reaction [Glucose results in increased phosphorylation of EIF2AK3 protein]] (PMID 39798073)
- ginsenoside Re inhibits the reaction [Glucose results in increased phosphorylation of EIF2AK3 protein] (PMID 39798073)
- Deoxyglucose inhibits the reaction [ginsenoside Re inhibits the reaction [Glucose results in increased phosphorylation of ERN1 protein]] (PMID 39798073)
- ginsenoside Re inhibits the reaction [Glucose results in increased phosphorylation of ERN1 protein] (PMID 39798073)
- ginsenoside Re binds to and affects the activity of ESR1 protein (PMID 16985185)
- Deoxyglucose inhibits the reaction [ginsenoside Re inhibits the reaction [Glucose results in increased expression of GADD45G protein]] (PMID 39798073)
- 2-aminoethoxydiphenyl borate inhibits the reaction [ginsenoside Re results in increased phosphorylation of NOS3 protein] (PMID 17490654)
- Calcium deficiency inhibits the reaction [ginsenoside Re results in increased phosphorylation of NOS3 protein] (PMID 17490654)
- Mifepristone inhibits the reaction [ginsenoside Re results in increased phosphorylation of NOS3 protein] (PMID 17490654)
- [ginsenoside Re results in increased activity of NR3C1 protein] which results in increased abundance of Nitric Oxide (PMID 17490654)
- ginsenoside Re inhibits the reaction [Methamphetamine results in increased cleavage of PARP1 protein] (PMID 25523949)
- ginsenoside Re binds to and affects the activity of PGR protein (PMID 16985185)
- ginsenoside Re inhibits the reaction [Methamphetamine affects the localization of PRKCD protein] (PMID 25523949)
- ginsenoside Re inhibits the reaction [Methamphetamine results in increased expression of and results in increased cleavage of PRKCD protein] (PMID 25523949)
- SLCO1B3 protein binds to and results in increased transport of ginsenoside Re (PMID 25297453)
- ginsenoside Re inhibits the reaction [Methamphetamine results in decreased expression of and results in decreased activity of TH protein] (PMID 25523949)

Effects on cell and tissue processes:
- DDIT3 protein inhibits the reaction [ginsenoside Re inhibits the reaction [Glucose results in increased apoptotic process]], in Trophoblasts, Cell Line, Transformed (PMID 39798073)
- Deoxyglucose inhibits the reaction [ginsenoside Re inhibits the reaction [Glucose results in increased apoptotic process]], in Trophoblasts, Cell Line, Transformed (PMID 39798073)
- ginsenoside Re inhibits the reaction [Glucose results in increased apoptotic process], in Trophoblasts, Cell Line, Transformed (PMID 39798073)
- ginsenoside Re inhibits the reaction [Methamphetamine results in increased apoptotic process], in Neurons, Cell Line, Tumor (PMID 25523949)
- ginsenoside Re results in decreased autophagic cell death, in Blood, CD4-Positive T-Lymphocytes (PMID 20230918)
- ginsenoside Re results in increased cardiac muscle cell differentiation, in Embryonic Stem Cells (PMID 24615935)
- ginsenoside Re results in decreased cell-cell signaling, in Human Umbilical Vein Endothelial Cells, Cell Line (PMID 11488454)
- ginsenoside Re metabolite results in increased cell population proliferation, in MCF-7 Cells (PMID 16204943)
- ginsenoside Re results in increased cell population proliferation, in Blood, CD4-Positive T-Lymphocytes (PMID 20230918)
- DDIT3 protein inhibits the reaction [ginsenoside Re inhibits the reaction [Glucose results in decreased cellular metabolic process]], in Trophoblasts, Cell Line, Transformed (PMID 39798073)
- Deoxyglucose inhibits the reaction [ginsenoside Re inhibits the reaction [Glucose results in decreased cellular metabolic process]], in Trophoblasts, Cell Line, Transformed (PMID 39798073)
- ginsenoside Re inhibits the reaction [Glucose results in decreased cellular metabolic process], in Trophoblasts, Cell Line, Transformed (PMID 39798073)
- ginsenoside Re affects the reaction [Methamphetamine affects glutathione biosynthetic process], in Neurons, Cell Line, Tumor, Cytosol (PMID 25523949)
- ginsenoside Re inhibits the reaction [Methamphetamine results in decreased glutathione biosynthetic process], in Neurons, Cell Line, Tumor, Mitochondria (PMID 25523949)
- DDIT3 protein inhibits the reaction [ginsenoside Re inhibits the reaction [[Glucose affects glutathione metabolic process] which results in decreased abundance of Glutathione]], in Trophoblasts, Cell Line, Transformed (PMID 39798073)
- Deoxyglucose inhibits the reaction [ginsenoside Re inhibits the reaction [[Glucose affects glutathione metabolic process] which results in decreased abundance of Glutathione]], in Trophoblasts, Cell Line, Transformed (PMID 39798073)
- ginsenoside Re inhibits the reaction [[Glucose affects glutathione metabolic process] which results in decreased abundance of Glutathione], in Trophoblasts, Cell Line, Transformed (PMID 39798073)
- ginsenoside Re results in increased intracellular estrogen receptor signaling pathway, in MCF-7 Cells (PMID 16204943)
- DDIT3 protein inhibits the reaction [ginsenoside Re inhibits the reaction [Glucose results in increased lactate dehydrogenase activity]], in Trophoblasts, Cell Line, Transformed, Extracellular Fluid (PMID 39798073)
- Deoxyglucose inhibits the reaction [ginsenoside Re inhibits the reaction [Glucose results in increased lactate dehydrogenase activity]], in Trophoblasts, Cell Line, Transformed, Extracellular Fluid (PMID 39798073)
- ginsenoside Re inhibits the reaction [Glucose results in increased lactate dehydrogenase activity], in Trophoblasts, Cell Line, Transformed, Extracellular Fluid (PMID 39798073)
- ginsenoside Re inhibits the reaction [Methamphetamine results in increased lipid catabolic process], in Neurons, Cell Line, Tumor, Cytosol (PMID 25523949)
- ginsenoside Re inhibits the reaction [Methamphetamine results in increased lipid catabolic process], in Neurons, Cell Line, Tumor, Mitochondria (PMID 25523949)
- DDIT3 protein inhibits the reaction [ginsenoside Re inhibits the reaction [[Glucose results in increased lipid oxidation] which results in increased abundance of Malondialdehyde]], in Trophoblasts, Cell Line, Transformed (PMID 39798073)
- Deoxyglucose inhibits the reaction [ginsenoside Re inhibits the reaction [[Glucose results in increased lipid oxidation] which results in increased abundance of Malondialdehyde]], in Trophoblasts, Cell Line, Transformed (PMID 39798073)
- ginsenoside Re inhibits the reaction [[Glucose results in increased lipid oxidation] which results in increased abundance of Malondialdehyde], in Trophoblasts, Cell Line, Transformed (PMID 39798073)
- ginsenoside Re inhibits the reaction [Methamphetamine affects mitochondrial calcium ion homeostasis], in Neurons, Cell Line, Tumor (PMID 25523949)
- ginsenoside Re results in increased negative regulation of autophagy, in Blood, CD4-Positive T-Lymphocytes (PMID 20230918)
- ginsenoside Re results in increased positive regulation of calcium ion import, in Umbilical Veins, Endothelial Cells, Cell Line (PMID 17490654)
- [ginsenoside Re results in increased positive regulation of glucocorticoid receptor signaling pathway] which results in increased positive regulation of calcium ion import, in Umbilical Veins, Endothelial Cells, Cell Line (PMID 17490654)
- ginsenoside Re results in increased positive regulation of glucocorticoid receptor signaling pathway, in Umbilical Veins, Endothelial Cells, Cell Line (PMID 17490654)
- [ginsenoside Re results in increased positive regulation of glucocorticoid receptor signaling pathway] which results in increased abundance of Nitric Oxide, in Umbilical Veins, Endothelial Cells, Cell Line (PMID 17490654)
- ginsenoside Re inhibits the reaction [Methamphetamine results in increased protein oxidation], in Neurons, Cell Line, Tumor, Cytosol (PMID 25523949)
- ginsenoside Re inhibits the reaction [Methamphetamine results in increased protein oxidation], in Neurons, Cell Line, Tumor, Mitochondria (PMID 25523949)
- [isoborneol results in increased regulation of membrane permeability] which results in increased uptake of ginsenoside Re, in Caco-2 Cells (PMID 23691437)
- ginsenoside Re inhibits the reaction [Methamphetamine affects regulation of mitochondrial membrane potential], in Neurons, Cell Line, Tumor (PMID 25523949)
- ginsenoside Re inhibits the reaction [Methamphetamine results in increased release of cytochrome c from mitochondria], in Neurons, Cell Line, Tumor (PMID 25523949)
- DDIT3 protein inhibits the reaction [ginsenoside Re inhibits the reaction [Glucose results in decreased superoxide dismutase activity]], in Trophoblasts, Cell Line, Transformed (PMID 39798073)
- Deoxyglucose inhibits the reaction [ginsenoside Re inhibits the reaction [Glucose results in decreased superoxide dismutase activity]], in Trophoblasts, Cell Line, Transformed (PMID 39798073)
- ginsenoside Re inhibits the reaction [Glucose results in decreased superoxide dismutase activity], in Trophoblasts, Cell Line, Transformed (PMID 39798073)
- ginsenoside Re results in decreased type II interferon production, in Blood, CD4-Positive T-Lymphocytes (PMID 20230918)
